Organism: Homo sapiens

Regulation collected from pathway and interaction resources:
MYC (Myc proto-oncogene protein) activates [this gene product] [SPIKE; PMID 17093053]
AR (Androgen receptor) regulates transcription of [this gene product] [HTRIdb; PMID 20610535]
FOXP3 (Forkhead box protein P3) regulates transcription of [this gene product] [HTRIdb; PMID 20554955]
Binding partners, no direction known: DLG1 [HPRD, Lit-BM-17; PMID 15021905, 24550280]

Intercellular roles and location: adhesion, cell adhesion, cell surface, extracellular, intracellular, matrix adhesion, plasma membrane, plasma membrane transmembrane, receptor, transmembrane

Target: ADGRA3
Identifier: Q8IWK6
Protein name: Adhesion G protein-coupled receptor A3